Regulon: MntR regulon
Organism: Salmonella typhimurium LT2
Source: RegPrecise 3
Regulator type: Transcription factor
Regulation mode: repressor
Size: 8 genes in 4 operons
Method: comparative genomics reconstruction; positions are relative to the first gene's start codon
Biological process: Manganese homeostasis
Effector: Manganese ion, (Mn2+)
Regulator family: DtxR
Regulator locus tag: STM0835
Regulog: MntR - Enterobacteriales

Regulated operons:
Operon mntH
  Site: AAACATAGCAAAGGCTATGTTT at -34 (score 6.9)
  mntH (STM2408): Manganese transporter, NRAMP family
Operon mntR-ybiR
  Site: AGATATAGCACAGGCTATGTTT at -128 (score 6.8)
  mntR (STM0835): Manganese homeostasis transcriptional regulator MntR, DtxR family
  ybiR (STM0836): Predicted divalent ion symporter, PF03600
Operon sitA-sitB-sitC-sitD
  Site: TAACATAGCAAAGGCTATATTC at -57 (score 6.7)
  sitA (STM2861): Iron and manganese ABC transporter, substrate-binding protein
  sitB (STM2862): Iron and manganese ABC transporter, ATP-binding protein
  sitC (STM2863): Iron and manganese ABC transporter, permease protein 1
  sitD (STM2864): Iron and manganese ABC transporter, permease protein 2
Operon mntP
  Sites: AGATATAGCCTCAACTATGTTT at -351 (score 5.1); TAATATAGCTAAGGCTATATTT at -308 (score 6.4)
  mntP (STM1834): Manganese efflux pump
